RNPS1: pathway-derived functional interactions
Reactome functional interaction network. Organism: Homo sapiens.

- RNPS1 acts on [catalysis, same complex, shared input] AQR, BCAS2, BUD31, C9ORF78, CACTIN, CASC3, CCDC12, CDC5L, CRNKL1, CTNNBL1, CWC15, CWC22, CWC25, CWC27, DDX41, DHX16, DHX35, DHX38, DHX8, EIF4A3, FAM32A, FAM50A, GPATCH1, GPKOW, HSPA8, ISY1, LENG1, MAGOH, MAGOHB, NKAP, NSRP1, NXF1, NXF2, NXT1, PLRG1, PPIE, PPIG, PPIL1, PPIL2, PPIL3, PPIL4, PPWD1, PRCC, PRKRIP1, PRPF18, PRPF19, RBM22, RBM8A, RNF113A, SDE2, SLU7, SNW1, STEEP1, SYF2, UPF3B, WDR70, XAB2, YJU2, ZNF830.
- RNPS1 acts on [catalysis, shared input] CWF19L2, GCFC2, TFIP11.
- RNPS1 acts on and is acted on by [catalysis, same complex, shared input] DHX15, PQBP1, WBP11.
- RNPS1 is acted on by [activation, same complex, shared input] AAAS, NDC1, NUP107, NUP133, NUP153, NUP155, NUP160, NUP188, NUP205, NUP210, NUP214, NUP35, NUP37, NUP42, NUP43, NUP50, NUP54, NUP58, NUP62, NUP85, NUP88, NUP93, NUP98, POM121, POM121C, RAE1, RANBP2, SEC13, SEH1L, TPR.
- RNPS1 is acted on by [activation] GLE1.
- RNPS1 is acted on by [catalysis, same complex, shared input] ALYREF, CDC40, CHERP, CLP1, CPSF6, CPSF7, DDX23, DDX39B, DDX42, DDX46, DDX5, DHX9, EFTUD2, FUS, GTF2F1, GTF2F2, HNRNPA1, HNRNPA2B1, HNRNPA3, HNRNPC, HNRNPD, HNRNPF, HNRNPH1, HNRNPH2, HNRNPK, HNRNPL, HNRNPM, HNRNPR, HNRNPU, IK, MTREX, NCBP1, NCBP2, NUDT21, PCBP1, PCBP2, PCF11, PHF5A, POLR2A, POLR2B, POLR2C, POLR2D, POLR2E, POLR2F, POLR2G, POLR2H, POLR2I, POLR2J, POLR2K, POLR2L, PRPF6, PRPF8, PTBP1, PUF60, RBM10, RBM17, RBM5, RBMX, SF3A1, SF3A2, SF3A3, SF3B1, SF3B2, SF3B3, SF3B4, SF3B5, SF3B6, SMNDC1, SMU1, SNRNP200, SNRNP40, SNRPA1, SNRPB, SNRPB2, SNRPD1, SNRPD2, SNRPD3, SNRPE, SNRPF, SNRPG, SNRPN, SRRM1, SRRM2, SRRT, SRSF1, SRSF10, SRSF11, SRSF12, SRSF2, SRSF3, SRSF4, SRSF5, SRSF6, SRSF7, SRSF8, SRSF9, TCERG1, TRA2B, TXNL4A, U2AF1, U2AF1L4, U2AF2, U2SURP, YBX1.
- RNPS1 is acted on by [catalysis, shared input] LSM2, LSM3, LSM4, LSM5, LSM6, LSM7, LSM8, PPIH, PRP4K, PRPF3, PRPF31, PRPF4, PRPF40A, RBM25, RBM39, RBM42, SART1, SNRNP27, SNRNP70, SNRPA, SNRPC, SNU13, USP39.
- RNPS1 is acted on by [expression control] E2F4.
- RNPS1 is functionally linked, without direction, to [same complex, shared input] BUD13, CHTOP, DDX39A, EIF4G1, ETF1, FAU, GSPT1, GSPT2, MFAP1, PABPC1, POLDIP3, PPP2CA, PPP2R1A, PPP2R2A, PRPF38A, RBMX2, RPL10, RPL10A, RPL11, RPL12, RPL13, RPL13A, RPL14, RPL15, RPL17, RPL18, RPL18A, RPL19, RPL21, RPL22, RPL23, RPL23A, RPL24, RPL26, RPL27, RPL27A, RPL28, RPL29, RPL3, RPL30, RPL31, RPL32, RPL34, RPL35, RPL35A, RPL36, RPL36A, RPL37, RPL37A, RPL38, RPL39, RPL4, RPL41, RPL5, RPL6, RPL7, RPL7A, RPL8, RPL9, RPLP0, RPLP1, RPLP2, RPS10, RPS11, RPS12, RPS13, RPS14, RPS15, RPS15A, RPS16, RPS17, RPS18, RPS19, RPS2, RPS20, RPS21, RPS23, RPS24, RPS25, RPS26, RPS27, RPS27A, RPS28, RPS29, RPS3, RPS3A, RPS4X, RPS4Y1, RPS5, RPS6, RPS7, RPS8, RPS9, RPSA, SARNP, SMG1, SMG5, SMG6, SMG7, SMG8, SMG9, SNIP1, THOC1, THOC2, THOC3, THOC5, THOC6, THOC7, UBA52, UBL5, UPF1, WBP4, ZC3H11A, ZMAT2.
- RNPS1 is functionally linked, without direction, to [same complex] ACIN1, CCAR1, CD2BP2, CPSF1, CPSF2, CPSF3, CPSF4, CSTF1, CSTF2, CSTF2T, CSTF3, DNAJC8, ELAVL1, ELAVL2, FIP1L1, HNRNPA0, HNRNPUL1, PABPN1, PAPOLA, PNN, SAP18, SUGP1, SYMPK, UPF2, UPF3A, WDR33.
- RNPS1 is functionally linked, without direction, to [shared input] DCP1A, PNRC2.